Organism: Rattus norvegicus
Source: miRTarBase
Content: experimentally tested microRNA to target interactions; genes are those of the organism named

Repressed targets with strong evidence (4):
- Cav2 (caveolin 2): Immunoprecipitaion, Luciferase reporter assay, Microarray, Northern blot, Western blot; PMID 17652184
- Mcl1 (MCL1 apoptosis regulator, BCL2 family member): Western blot (site ACUAAUCUUUACCACGGUGCUAU); PMID 20164119
- Insig1 (insulin induced gene 1): Immunoprecipitaion, Luciferase reporter assay, Microarray, Northern blot, Western blot; PMID 17652184
- Nfat5 (nuclear factor of activated T-cells 5): ELISA, Immunoprecipitaion (IP), Luciferase reporter assay, qRT-PCR, Western blotting (site GCGGUGGUGCUU); PMID 33776905

microRNA: rno-miR-29c-3p
